Organism: Homo sapiens

Regulation collected from pathway and interaction resources:
1. Binding partners, no direction known: MRPL13 [BioGRID, HINT; PMID 20601428, 33961781]

Intercellular roles and location: intracellular, transmembrane

Target: OXA1L
Identifier: Q15070
Protein name: Mitochondrial inner membrane protein OXA1L